EC 3.4.21.10: acrosin (BRENDA) (part 4 of 4)
Reaction: preferential cleavage: Arg-/-, Lys-/-

pH optimum:
- 7-8.5; Mus musculus [Suter 1998]
- 7.7; Sus scrofa [Schleuning 1974]
- 7.8 (assay at); Homo sapiens [Veaute 2009a]
- 8; Homo sapiens, Sus scrofa, Oryctolagus cuniculus, Cavia porcellus [Anderson 1981, Schleuning 1974, Uhlenbruck 1972, Adekunle 1989]
- 8 (assay at); Homo sapiens [Aquila 2010]
- 8-9; Meleagris gallopavo [Richardson 1992]
- 8.2; Homo sapiens [Gilboa 1973]
- 8.5; Sus scrofa [Polakoski 1973a]
- 8.7; Sus scrofa [Polakoski 1973a]
- 9; Homo sapiens [Kobayashi 1991]

pH range:
- 6-10.5 (pH 6.0: about 20% of maximal activity, pH 10.5: about 25% of maximal activity); Homo sapiens [Gilboa 1973]
- 6.5-9.5 (pH 6.5: about 50% of maximal activity, pH 9.5: about 25% of maximal activity); Sus scrofa [Schleuning 1974]

Temperature optimum:
- 22 °C (assay at room temperature); Homo sapiens [Aquila 2010]
- 37 °C (assay at); Homo sapiens [Veaute 2009a]
- 53 °C; Sus scrofa [Polakoski 1973a]

Temperature range:
- 25-65 °C (about 15% of maximal activity); Sus scrofa [Polakoski 1973a]

pI:
- 6.4 (isoelectric focusing); Meleagris gallopavo [Slowinska 2010]
- 7.3 (mature protein, calculated from amino acid sequence); Meleagris gallopavo [Slowinska 2010]

pH stability:
- 3 (stable, destruction at alkaline pH); Sus scrofa [Polakoski 1973a]
- 4 (4°C, partially purified enzyme, stable); Homo sapiens [Gilboa 1973]
- 4 (above pH 4 conversion of alpha-form to beta-form); Sus scrofa [Zelezna 1982]
- 5.5 (presence of 0.1% Triton X-100); Sus scrofa [Mueller-Esterl 1980]
- 8.1 (4°C, 60% loss of activity after 2 min); Homo sapiens [Gilboa 1973]

Thermal stability:
- 55 °C (10 min, 50% loss of activity); Sus scrofa [Polakoski 1973a]

Stability:
- Ca2+ stabilizes; Ovis aries, Sus scrofa [Brown 1978, Polakoski 1973a]
- freeze-drying: beta-acrosin: inactivates; Sus scrofa [Polakoski 1973a]
- freeze-drying: beta-acrosin: very stable; Ovis aries [Brown 1978]
- freezing inactivates; Sus scrofa [Polakoski 1973a]
- lyophilization, unstable; Homo sapiens [Gilboa 1973]
- more, psi-acrosin: unstable; Ovis aries [Brown 1978]
- no differences are found in the enzyme activity of sperm suspension in fresh and frozen-thawed semen; Meleagris gallopavo [Slowinska 2012b]
- ultrafiltration, unstable; Homo sapiens [Gilboa 1973]
- urea inactivates; Sus scrofa [Polakoski 1973a]

Storage:
- 4°C, 3 weeks, 5-10% loss of activity; Sus scrofa [Polakoski 1973a]
- 4°C, lyophilized, no loss of activity for 2 years; Sus scrofa [Mueller-Esterl 1981, Mueller-Esterl 1980]
- 4°C, pH 3.2, 0.5 M KCl, stable for weeks; Homo sapiens [Gilboa 1973]

Crystal structure:
- crystals grown in the presence of 10 mM 4-aminobenzamidine by vapor diffusion, complex of the enzyme with 4-aminobenzamidine, crystal structure solved to 2.1 and 2.9 A resolution; Ovis aries, Sus scrofa [Tranter 2000]

Cloning:
- expressed in Escherichia coli; Homo sapiens [Veaute 2009a]

Purification:
- BioSep-SEC-S2000 column chromatography, BioBasic 8 column chromatography, and Superdex 200 gel filtration; Meleagris gallopavo [Slowinska 2012a]
- BioSep-SEC-S2000 gel filtration, BioBasic 8 column chromatography, and Superdex 200 gel filtration; Meleagris gallopavo [Slowinska 2012b]
- partial; Sus scrofa, Meleagris gallopavo [Schiessler 1972, Richardson 1992]
- proacrosin; Cavia porcellus [Falase 1989]
- Superdex 200 gel filtration; Meleagris gallopavo [Slowinska 2010]

Application:
- analysis (the enzyme activity can be used as a reliable predictor of boar sperm freezability); Sus scrofa [Pinart 2015]
- medicine (acrosin activity positively correlates with normal sperm morphology and with fertilization rate. Use of enzyme assay to predict sperm fertilizing capacity in in vitro fertilization independently of sperm morphology); Homo sapiens [Langlois 2005]
- medicine (acrosin represents a potential target for the design and development of male contraceptive agents); Homo sapiens [Ding 2011]
- medicine (egg-sperm interaction: proenzyme binds to bovine serum albumin-mannose, binding sites are stabilized by noncovalent bonds and disulfide linkages. Binding sites are located both at the N- and C-terminus of protein); Homo sapiens [Furlong 2005b]
- medicine (possible use as parameter for the determination of infertility); Homo sapiens [Emokpae 2006]
- medicine (sperm-egg interaction: interaction of protein with zona pellucida glycoproteins, highest binding activity with glycoprotein ZPA. Interaction involves mannosyl, fucosyl, and sulfated glycans. Binding sites are located both on N- and C-terminus of proacrosin, revealing a key role of proenzyme in the interaction); Homo sapiens [Furlong 2005a]
- medicine (use of total enzyme activity as biochemical marker for clinical evaluation of unexplained infertility in males); Homo sapiens [Chaudhury 2005]

Names used:
- acrosin; Homo sapiens [Veaute 2009a, Veaute 2009b]
- acrosin (trypsin-like serine protease of the S1 family); Canis lupus familiaris, Macaca mulatta, Rattus norvegicus, Pan troglodytes, Ovis aries, Echinops telfairi, Amblysomus hottentotus, Procavia capensis, Elephantulus edwardii, Galegeeska rufescens, Macroscelides proboscideus, Loxodonta africana, Dugong dugon, Orycteropus afer, Trichechus manatus, Bradypus tridactylus, Euphractus sexcinctus, Mus musculus, Felis catus, Puma concolor, Tursiops truncatus, Sus scrofa, Lama glama, Tragelaphus angasii, Tadarida brasiliensis, Sorex cinereus, Talpa europaea, Diceros bicornis, Equus caballus, Tapirus pinchaque, Manis sp. DMR-2008, Cynocephalus volans, Bos taurus, Tupaia glis, Ochotona princeps, Sylvilagus floridanus, Otospermophilus beecheyi, Hystrix brachyura, Erethizon dorsatum, Rattus fuscipes, Cavia porcellus, Homo sapiens, Oryctolagus cuniculus [Raterman 2008]
- acrosin amidase; Homo sapiens [Veaute 2009a]
- acrosin I (isoform); Meleagris gallopavo [Slowinska 2012b]
- acrosin II (isoform); Meleagris gallopavo [Slowinska 2012a, Slowinska 2012b]
- beta-acrosin (residues 1-322, activated form of proacrosin (residues 1-399)); Sus scrofa [Gaboriau 2007]
- sperm acrosin; Coturnix japonica, Homo sapiens [Sasanami 2011, Zhang 2019]

KM (mM):
- 0.65 Nalpha-benzoyl-DL-lysine p-nitroanilide; Sus scrofa [Schiessler 1972]
- additional information; Sus scrofa [Schiessler 1972]

Organism:
- male; Sus scrofa [Schiessler 1972]

pH Optimum:
- 7.8; Sus scrofa [Schiessler 1972]
- 8; Sus scrofa [Schiessler 1972]

pH Range:
- 6.5 8.5; Sus scrofa [Schiessler 1972]

References:
[Mueller-Esterl 1981] Mueller-Esterl, W.; Fritz, H. Sperm acrosin (1981), Methods Enzymol., 80, 621-632.
[Zelezna 1982] Zelezna, B.; Cechova, D. Boar acrosin. Isolation of two active forms from boar ejaculated sperm (1982), Hoppe-Seyler's Z. Physiol. Chem., 363, 757-766.
[Anderson 1981] Anderson, R.A.; Beyler, S.A.; Mack, S.R.; Zaneveld, L.J.D. Characterization of a high-molecular-weight form of human acrosin. Comparison with human pancreatic trypsin (1981), Biochem. J., 199, 307-316.
[Mueller-Esterl 1980] Mueller-Esterl, W.; Kupfer, S.; Fritz, H. Purification and properties of boar acrosin (1980), Hoppe-Seyler's Z. Physiol. Chem., 361, 1811-1821.
[Brown 1978] Brown, C.R.; Hartree, E.F. Studies on ram acrosin. Activation of proacrosin accompanying the isolation of acrosin from spermatozoa, and purification of the enzyme by affinity chromatography (1978), Biochem. J., 175, 227-238.
[Schleuning 1974] Schleuning, W.D.; Fritz, H. Some characteristics of highly purified boar sperm acrosin (1974), Hoppe-Seyler's Z. Physiol. Chem., 355, 125-130.
[Gilboa 1973] Gilboa, E.; Elkana, Y.; Rigbi, M. Purification and properties of human acrosin (1973), Eur. J. Biochem., 39, 85-92.
[Polakoski 1973a] Polakoski, K.L.; McRorie, R.A.; Williams, W.L. Boar acrosin. I. Purification and preliminary characterization of a proteinase from boar sperm acrosomes (1973), J. Biol. Chem., 248, 8178-8182.
[Schiessler 1972] Schiessler, H.; Fritz, H.; Arnold, M.; Fink, E.; Tschesche, H. Properties of the trypsin-like (acrosin) from boar spermatozoa (1972), Hoppe-Seyler's Z. Physiol. Chem., 353, 1638-1645.
[Uhlenbruck 1972] Uhlenbruck, G.; Sprenger, I.; Schumacher, G.F.B.; Zaneveld, L.J.D. Additional properties of acrosin, a proteolytic enzyme from rabbit sperm acrosomes (1972), Naturwissenschaften, 59, 124-125.
[Falase 1989] Falase, E.A.O.; Adekunle, A.O.; Neblett, H.; Teuscher, C. Guinea pig testicular proacrosin-acrosin system: preliminary immunological characterization (1989), J. Reprod. Immunol., 15, 241-256.
[Kobayashi 1991] Kobayashi, T.; Matsuda, Y.; Oshio, S.; Kaneko, S.; Nozawa, S; Mhori, H.; Akihama, S.; Fujimoto, Y. Human acrosin: purification and some properties (1991), Arch. Androl., 27, 9-16.
[Adekunle 1989] Adekunle, A.O.; Storey, B.T.; Teuscher, C. Guinea pig testicular proacrosin-acrosin system: further characterization of the active enzyme (1989), Biol. Reprod., 40, 127-134.
[Suter 1998] Suter, L.; Habenicht, U.F. Characterization of mouse epididymal acrosin: comparative studies with acrosin from boar and human ejaculated spermatozoa (1998), Int. J. Androl., 21, 95-104.
[Richardson 1992] Richardson, M.E.; Korn, N.; Bodine, A.B.; Thurston, R.J. Research note: kinetic and inhibition studies with turkey acrosin (1992), Poult. Sci., 71, 1789-1793.
[Tranter 2000] Tranter, R.; Read, J.A.; Jones, R.; Brady, R.L. Effector sites in the three-dimensional structure of mammalian sperm beta-acrosin (2000), Structure Fold. Des., 8, 1179-1188.
[Langlois 2005] Langlois, M.R.; Oorlynck, L.; Vandekerckhove, F.; Criel, A.; Bernard, D.; Blaton, V. Discrepancy between sperm acrosin activity and sperm morphology: significance for fertilization in vitro (2005), Clin. Chim. Acta, 351, 121-129.
[Chaudhury 2005] Chaudhury, K.; Das, T.; Chakravarty, B.; Bhattacharyya, A.K. Acrosin activity as a potential marker for sperm membrane characteristics in unexplained male infertility (2005), Fertil. Steril., 83, 104-109.
[Furlong 2005a] Furlong, L.I.; Harris, J.D.; Vazquez-Levin, M.H. Binding of recombinant human proacrosin/acrosin to zona pellucida (ZP) glycoproteins. I. Studies with recombinant human ZPA, ZPB, and ZPC (2005), Fertil. Steril., 83, 1780-1790.
[Furlong 2005b] Furlong, L.I.; Veaute, C.; Vazquez-Levin, M.H. Binding of recombinant human proacrosin/acrosin to zona pellucida glycoproteins. II. Participation of mannose residues in the interaction (2005), Fertil. Steril., 83, 1791-1796.
[Gaboriau 2007] Gaboriau, D.; Howes, E.A.; Clark, J.; Jones, R. Binding of sperm proacrosin/beta-acrosin to zona pellucida glycoproteins is sulfate and stereodependent. Synthesis of a novel fertilization inhibitor (2007), Dev. Biol., 306, 646-657.
[Emokpae 2006] Emokpae, M.A.; Uadia, P.O. Acrosin activity in spermatozoa of infertile Nigerian males (2006), Indian J. Clin. Biochem., 21, 199-201.
[Raterman 2008] Raterman, D.; Springer, M.S. The molecular evolution of acrosin in placental mammals (2008), Mol. Reprod. Dev., 75, 1196-1207.
[Veaute 2009a] Veaute, C.; Furlong, L.I.; Bronson, R.; Harris, J.D.; Vazquez-Levin, M.H. Acrosin antibodies and infertility. I. Detection of antibodies towards proacrosin/acrosin in women consulting for infertility and evaluation of their effects upon the sperm protease activities (2009), Fertil. Steril., 91, 1245-1255.
[Veaute 2009b] Veaute, C.; Furlong, L.I.; Cameo, M.; Harris, J.D.; Vazquez-Levin, M.H. Antiacrosin antibodies and infertility. II. Gene immunization with human proacrosin to assess the effect of immunity toward proacrosin/acrosin upon protein activities and animal fertility (2009), Fertil. Steril., 91, 1256-1268.
[Aquila 2010] Aquila, S.; Guido, C.; Santoro, A.; Perrotta, I.; Laezza, C.; Bifulco, M.; Sebastiano, A. Human sperm anatomy: ultrastructural localization of the cannabinoid1 receptor and a potential role of anandamide in sperm survival and acrosome reaction (2010), Anat. Rec. (Hoboken), 293, 298-309.
[Ding 2011] Ding, L.; Zhu, J.; Zheng, C.; Sheng, C.; Qi, J.; Liu, X.; Han, G.; Zhao, J.; Lv, J.; Zhou, Y. Synthesis and acrosin inhibitory activity of substituted 4-amino-N-(diaminomethylene) benzenesulfonamide derivatives (2011), Bioorg. Med. Chem. Lett., 21, 6674-6677.
[Slowinska 2010] Slowinska, M.; Olczak, M.; Liszewska, E.; Watorek, W.; Ciereszko, A. Isolation, characterization and cDNA sequencing of acrosin from turkey spermatozoa (2010), Comp. Biochem. Physiol. B, 157, 127-136.
[Sasanami 2011] Sasanami, T.; Yoshizaki, N.; Dohra, H.; Kubo, H. Sperm acrosin is responsible for the sperm binding to the egg envelope during fertilization in Japanese quail (Coturnix japonica) (2011), Reproduction, 142, 267-276.
[Slowinska 2012a] Slowinska, M.; Ciereszko, A. Identification of the second form of acrosin in Turkey spermatozoa (2012), Reprod. Domest. Anim., 47, 849-855.
[Slowinska 2012b] Slowinska, M.; Liszewska, E.; Dietrich, G.J.; Ciereszko, A. Characterization of proacrosin/acrosin system after liquid storage and cryopreservation of turkey semen (Meleagris gallopavo) (2012), Theriogenology, 78, 1065-1077.
[Zhang 2019] Zhang, G.; Yang, W.; Zou, P.; Jiang, F.; Zeng, Y.; Chen, Q.; Sun, L.; Yang, H.; Zhou, N.; Wang, X.; Liu, J.; Cao, J.; Zhou, Z.; Ao, L. Mitochondrial functionality modifies human sperm acrosin activity, acrosome reaction capability and chromatin integrity (2019), Hum. Reprod., 34, 3-11 .
[Pinart 2015] Pinart, E.; Yeste, M.; Bonet, S. Acrosin activity is a good predictor of boar sperm freezability (2015), Theriogenology, 83, 1525-1533 .